Heterotrimeric GPCR signaling pathway (through G alpha q, PLC beta and ERK cascade) ( GPCR signaling (G alpha q) )

Organism: Homo sapiens
Source: INOH (Pathway Commons 12) MI0025231; GO: phospholipase C-activating G protein-coupled receptor signaling pathway (GO:0007200)

References, PMID: 11752597

Contains the pathways:
- G alpha s GDP-GTP exchange signaling ( GPCR signaling (G alpha q) ) (followed by: )
- PLC beta signaling ( GPCR signaling (G alpha q) ) (followed by: )
- ERK cascade ( GPCR signaling (G alpha q) )
- Negative regulation of heterotrimeric GPCR signaling pathway (through G alpha q and PLC beta) ( GPCR signaling (G alpha q) )

Steps, following the curated links (steps without a link are placed after those that make their inputs):

Step 1. Dissociation
Reaction: GPCR:G proteins {form 2} [plasma membrane] → G beta:G gamma [plasma membrane] + G alpha q_GTP [plasma membrane] + GPCR [integral component of plasma membrane]
Where:
  GPCR:G proteins {form 2} = complex of GPCR, G alpha q_GTP:(G beta:G gamma)
  GPCR: any of FZD2, DRD2, SMO, GRM8, AGTR2, ADORA1, FZD3, DRD3, FZD6, CXCR2, CXCR1, FZD7, DRD5, DRD4, GRM2, GRM6, AGTR1, GRM4, GRM3, GRM7, FZD10, FZD9, FZD1, DRD1, GRM1, FZD4, FZD8, GRM5, ADORA2B, ADORA2A, FZD5
  G alpha q_GTP:(G beta:G gamma) = complex of G alpha q_GTP, G beta:G gamma
  G alpha q_GTP = complex of G alpha q, GTP
  G alpha q: any of GNAQ
  G beta:G gamma = complex of G gamma, G beta
  G gamma: any of GNGT2
  G beta: any of GNB5, GNB3
References, PMID: 14734786

Step 2. Binding
Reaction: GPCR [integral component of plasma membrane] + GPCR ligand [extracellular] → GPCR ligand:GPCR [plasma membrane]
Where:
  GPCR ligand: any of IFNG, IFNB1, IFNA17, IFNA14, IFNA5, IFNA21, IFNA7, IFNA10, INHBA, IFNA1, PDGFA, FGF10, CGA, IFNA2, IL16, CCK, KNG1, VEGFD, SST, WNT1, IL10, WNT11, AGT, BMP7, BDNF, SCT, GIP, FGF5, BMP15, FGF6, IL15, TNFSF10, CD86, DLL4, TNF, LTA, FGF7, AREG, CD80, LIF, EDN3, WNT7B, EREG, WNT3A, WNT3, GAST, TRH, NRG4, MLN, IGF2, WNT8B, WNT2B, IL6, FGF1, GDF3, NRG1, IL7, FGF3, LEP, TAC1, WNT9B, WNT9A, WNT7A, WNT4, GDF6, INS, FGF23, NODAL, NPY, FGF20, WNT10B, MSTN, JAG2, FGF9, IL3, PYY, HBEGF, WNT10A, FGF21, POMC, FASLG, AVP, GAL, OXT, KITLG, IL11, IHH, THPO, EDN2, TXLNA, INHBE, NPPA, IL13, VEGFC, VEGFB, IL18, VEGFA, GDF7, GNRH1, CSF3, BMP8B, NGF, TGFB1, TGFA, EGF, FGF19, NDP, GDF10, INHBC, PDGFB, CSF2, IGF1, IFNA16, IFNA4, IFNA6, BMP3, BMP4, BMP2, PRLH, IFNW1, WNT6, FGF18, BTC, DLL1, JAG1, FGF22, WNT5B, WNT8A, DLL3, TGFB2, DBI, FGF17, WNT16, GRP, GDNF, IL17A, GDF5, FGF14, FGF11, FGF13, IFNA8, NTF4, HGF, DHH, FGF16, NRG2, EDN1, CALCB, PPY, WNT5A, GHRH, VIP, GCG, CD40LG, BMP10, GDF11, IL12B, WNT2, IL12A, CXCL8, CALCA, FGF2, INHBB, NTF3, GH1, PRL, SHH, NRG3, TAC3, LHB, FSHB, TSHB, TGFB3, IL5, IL4, INHA, FGF4, BMP6, BMP5, GDF2, IL9, GDF9, CRH, FGF8, EPO, IL1B, IL1A
  GPCR ligand:GPCR = complex of GPCR ligand, GPCR
References, PMID: 14734786

Step 3. Binding
Reaction: G alpha q_GDP + G beta:G gamma → G alpha q_GDP:(G beta:G gamma)
Takes place in: plasma membrane
Where:
  G alpha q_GDP = complex of G alpha q, GDP
  G alpha q_GDP:(G beta:G gamma) = complex of G alpha q_GDP, G beta:G gamma
References, PMID: 14734786

Step 4. Binding
Reaction: calcium ion [cytosol] + PKC [extrinsic component of cytoplasmic side of plasma membrane] + DAG [plasma membrane (intrinsic to internal side of plasmamembrane)] → PKC:DAG:Calcium ion {form 2} [plasma membrane]
Where:
  calcium ion = calcium(II)
  PKC: any of PRKCG, PRKCB, PRKCH, PRKCA, PRKCI, PRKCE, PRKCD, PRKCQ, PRKCZ
  DAG = diglyceride
  PKC:DAG:Calcium ion {form 2} = complex of PKC, calcium ion, DAG
References, PMID: 12461567, 10341237, 7499357, 15219998
Follows, from another pathway: Cytosolic calcium ion concentration elevation (through IP3 receptor) ( GPCR signaling (G alpha q) )
Followed by: step 5

Step 5. Phosphorylation reaction
Reaction: Raf → Raf_p {phosphorylated}
Takes place in: extrinsic component of cytoplasmic side of plasma membrane
Catalysed by: PKC
Where:
  Raf: family of Homo sapiens RAF1, BRAF, ARAF; Caenorhabditis elegans lin-45; Drosophila melanogaster Raf
  Raf_p: family of Homo sapiens RAF1, BRAF, ARAF; Caenorhabditis elegans lin-45; Drosophila melanogaster Raf
References, PMID: 8321321, 10341237, 10707049

Genes (sub-pathways included) (263): ADORA1, ADORA2A, ADORA2B, AGT, AGTR1, AGTR2, ARAF, AREG, AVP, BDNF, BMP10, BMP15, BMP2, BMP3, BMP4, BMP5, BMP6, BMP7, BMP8B, BRAF, BTC, CALCA, CALCB, CCK, CD40LG, CD80, CD86, CGA, CRH, CSF2, CSF3, CXCL8, CXCR1, CXCR2, DBI, DHH, DLL1, DLL3, DLL4, DRD1, DRD2, DRD3, DRD4, DRD5, EDN1, EDN2, EDN3, EGF, EPO, EREG, FASLG, FGF1, FGF10, FGF11, FGF13, FGF14, FGF16, FGF17, FGF18, FGF19, FGF2, FGF20, FGF21, FGF22, FGF23, FGF3, FGF4, FGF5, FGF6, FGF7, FGF8, FGF9, FSHB, FZD1, FZD10, FZD2, FZD3, FZD4, FZD5, FZD6, FZD7, FZD8, FZD9, GAL, GAST, GCG, GDF10, GDF11, GDF2, GDF3, GDF5, GDF6, GDF7, GDF9, GDNF, GH1, GHRH, GIP, GNAQ, GNB3, GNB5, GNGT2, GNRH1, GRM1, GRM2, GRM3, GRM4, GRM5, GRM6, GRM7, GRM8, GRP, HBEGF, HGF, IFNA1, IFNA10, IFNA14, IFNA16, IFNA17, IFNA2, IFNA21, IFNA4, IFNA5, IFNA6, IFNA7, IFNA8, IFNB1, IFNG, IFNW1, IGF1, IGF2, IHH, IL10, IL11, IL12A, IL12B, IL13, IL15, IL16, IL17A, IL18, IL1A, IL1B, IL3, IL4, IL5, IL6, IL7, IL9, INHA, INHBA, INHBB, INHBC, INHBE, INS, ITPR1, ITPR3, JAG1, JAG2, KITLG, KNG1, LEP, LHB, LIF, LTA, MAP2K1, MAP2K2, MAPK1, MAPK3, MLN, MSTN, NDP, NGF, NODAL, NPPA, NPY, NRG1, NRG2, NRG3, NRG4, NTF3, NTF4, OXT, PDGFA, PDGFB, PLCB1, PLCB2, PLCB3, PLCB4, POMC, PPY, PRKCA, PRKCB, PRKCD, PRKCE, PRKCG, PRKCH, PRKCI, PRKCQ, PRKCZ, PRL, PRLH, PYY, RAF1, RGS1, RGS10, RGS11, RGS12, RGS13, RGS14, RGS16, RGS17, RGS18, RGS19, RGS2, RGS20, RGS3, RGS4, RGS5, RGS6, RGS7, RGS8, RGS9, SCT, SHH, SMO, SST, TAC1, TAC3, TGFA, TGFB1, TGFB2, TGFB3, THPO, TNF, TNFSF10, TRH, TSHB, TXLNA, VEGFA, VEGFB, VEGFC, VEGFD, VIP, WNT1, WNT10A, WNT10B, WNT11, WNT16, WNT2, WNT2B, WNT3, WNT3A, WNT4, WNT5A, WNT5B, WNT6, WNT7A, WNT7B, WNT8A, WNT8B, WNT9A, WNT9B
Drosophila melanogaster genes: Dsor1, Raf, rl
Caenorhabditis elegans genes: lin-45, mek-2, mpk-1